Organism: Homo sapiens

Ligands in cell-cell communication lists:
CADM3 (Cell adhesion molecule 3): listed by Cellinker (via LIANA), ConnectomeDB2025, NicheNet v2; PMID 30131958
CADM4 (Cell adhesion molecule 4): listed by Cellinker (via LIANA), ConnectomeDB2025, NicheNet v2; PMID 30131958
CADM1 (Cell adhesion molecule 1): listed by ConnectomeDB2025; PMID 30131958
[this receptor] (Cell adhesion molecule 2): listed by ConnectomeDB2025; PMID 30131958

Receptor: CADM2
Protein name: Cell adhesion molecule 2